# 2-Methylquinolin-4-ol + trans,trans-Farnesyl diphosphate <=> Aurachin D + Diphosphate
KEGG reaction R12050

Equation:
2-Methylquinolin-4-ol + trans,trans-Farnesyl diphosphate <=> Aurachin D + Diphosphate

Compounds:
- Diphosphate (C00013, H4P2O7)
- trans,trans-Farnesyl diphosphate (C00448, C15H28O7P2)
- Aurachin D (C10641, C25H33NO)
- 2-Methylquinolin-4-ol (C21873, C10H9NO)

Pathways:
- Biosynthesis of various antibiotics (map00998)
- Metabolic pathways (map01100)
- Biosynthesis of secondary metabolites (map01110)

Modules:
- Aurachin biosynthesis, anthranilate => aurachin A (M00848)

Enzymes:
- (EC 2.5.1.-)

Orthologs:
- 2-methyl-4-hydroxyquinoline prenyltransferase (auaA, K22799)

References:
- Sandmann A et al. A Type II polyketide synthase from the gram-negative Bacterium Stigmatella aurantiaca is involved in Aurachin alkaloid biosynthesis. Angew Chem Int Ed Engl 46:2712-6 (2007) PMID:17335090
